Ergosterol biosynthesis
Organism: Saccharomyces cerevisiae. WikiPathways WP5354.
Classified as: cholesterol metabolic pathway; lipid signaling pathway; classic metabolic pathway; cholesterol biosynthetic pathway

This pathway is inspired by the LipidMaps, Sterol lipids expended pathway display (see LipidMaps) and extended with Scheme 1 from Acimovic et al. 2013. Literature suggests that cholesterol synthesis preferentially starts with the Bloch pathway, however there is a shift to the Kandutsch-Russell part via lathosterol from Bae et al, 1997. Dashed lines indicate that multiple steps are involved to create the final product.

Interactions:
- IPP is converted to Farnesyl-PP (Rhea 19362; EC:2.5.1.10)
- Farnesyl-PP is converted to PreSqualene-PP (catalysed by ERG9; Rhea 22673; EC:2.5.1.103)
- PreSqualene-PP is converted to Squalene (catalysed by ERG9; Rhea 22229; EC:2.5.1.103)
- Squalene is converted to Squalene-2,3-epoxide (catalysed by ERG1; Rhea 25283; EC:1.14.14.17)
- Squalene-2,3-epoxide is converted to Lanosterol (catalysed by ERG7; Rhea 14622; EC:5.4.99.7)
- Lanosterol is converted to Eburicol (catalysed by ERG6; Rhea 52653)
- Lanosterol is converted to 32-hydroxylanosterol (catalysed by ERG11; EC:1.14.14.154)
- Lanosterol is converted to 4,4-dimethylcholesta-8,11,24-trienol (catalysed by ERG11; dashed line; Rhea 25287; EC:1.14.14.154)
- 32-hydroxylanosterol is converted to 32-Oxolanosterol (catalysed by ERG11; EC:1.14.14.154)
- 32-Oxolanosterol is converted to 4,4-dimethylcholesta-8,11,24-trienol (catalysed by ERG11; EC:1.14.14.154)
- 4,4-dimethylcholesta-8,11,24-trienol is converted to 4,4-dimethylzymosterol (catalysed by ERG24; Rhea 18563; EC:1.3.1.70)
- 4,4-dimethylzymosterol is converted to 4α-hydroxymethyl-4β-methyl- 5α-cholesta-8,24-dien-3β-ol (catalysed by ERG25; Rhea 47061; EC:1.14.18.9; PMID 23583456)
- 4,4-dimethylzymosterol is converted to 4-methyl-4-carboxy zymosterone (catalysed by ERG25; dashed line; Rhea 55245; EC:1.14.18.9)
- 4α-hydroxymethyl-4β-methyl- 5α-cholesta-8,24-dien-3β-ol is converted to 4α-formyl-4β-methyl- 5α-cholesta-8,24-dien-3β-ol (catalysed by ERG25; Rhea 47065; EC:1.14.18.9; PMID 23583456)
- 4α-formyl-4β-methyl- 5α-cholesta-8,24-dien-3β-ol is converted to 4-methyl-4-carboxy zymosterone (catalysed by ERG25; Rhea 47069; EC:1.14.18.9; PMID 23583456)
- 4-methyl-4-carboxy zymosterone is converted to 3-keto-4alpha-methyl-zymosterol (catalysed by ERG26; Rhea 33448; EC:1.1.1.170)
- 3-keto-4alpha-methyl-zymosterol is converted to 4alpha-methyl zymosterol (catalysed by ERG27; Rhea 36380; EC:1.1.1.270)
- 4alpha-methyl zymosterol is converted to 4α-hydroxymethyl- 5α-cholesta-8,24-dien-3β-ol (catalysed by ERG25; Rhea 46473; EC:1.14.18.9; PMID 23583456)
- 4alpha-methyl zymosterol is converted to 4α-carboxyzymosterol (catalysed by ERG25; dashed line; Rhea 47056; EC:1.14.18.9; PMID 23558541)
- 4α-hydroxymethyl- 5α-cholesta-8,24-dien-3β-ol is converted to 4α-formyl-5α- cholesta-8,24-dien-3β-ol (catalysed by ERG25; Rhea 46477; EC:1.14.18.9; PMID 23583456)
- 4α-formyl-5α- cholesta-8,24-dien-3β-ol is converted to 4α-carboxyzymosterol (catalysed by ERG25; Rhea 46481; EC:1.14.18.9; PMID 23583456)
- 4α-carboxyzymosterol is converted to Zymosterone (catalysed by ERG26; Rhea 33456; EC:1.1.1.170; PMID 23583456)
- Zymosterone is converted to Zymosterol (catalysed by ERG27; Rhea 33460; EC:1.1.1.270)
- Zymosterol is converted to Fecosterol (catalysed by ERG6; Rhea 34000; EC:2.1.1.41)
- Fecosterol is converted to Episterol (catalysed by ERG2; Rhea 33436)
- Episterol is converted to 5-dehydroepisterol (catalysed by ERG3; Rhea 46561; EC:1.14.19.20)
- 5-dehydroepisterol is converted to ergosta-5,7,22,24(28)-tetraen-3beta-ol (catalysed by ERG5; Rhea 33468; EC:1.14.19.41)
- ergosta-5,7,22,24(28)-tetraen-3beta-ol is converted to Ergosterol (catalysed by ERG4; Rhea 18503; EC:1.3.1.71)
- IPP is converted to Geranyl-PP (Rhea 22409; EC:2.5.1.1)
- Geranyl-PP is converted to Farnesyl-PP (catalysed by Ggps1; Rhea 19362; EC:2.5.1.10)
- Acetyl-CoA is converted to HMG-CoA (Rhea 10189; EC:2.3.3.10)
- HMG-CoA is converted to Mevalonic acid (catalysed by (HMG1, HMG2); Rhea 15991; EC:1.1.1.34)
- Mevalonic acid is converted to Mevalonate-5-P (catalysed by ERG12; Rhea 17066; EC:2.7.1.36)
- Mevalonate-5-P is converted to Mevalonate-5-PP (catalysed by ERG8; Rhea 16342; EC:2.7.4.2)
- Mevalonate-5-PP is converted to Isopentenyl-PP (catalysed by ERG19 (MVD1); Rhea 23733; EC:4.1.1.33)
- Isopentenyl-PP is converted to Dimethylallyl-PP (catalysed by IDI1; Rhea 23285; EC:5.3.3.2)
- Dimethylallyl-PP is converted to Geranyl-PP (catalysed by Ggps1; Rhea 22409; EC:2.5.1.1)
- Acetyl-CoA is converted to Acetoacetyl-CoA (catalysed by ERG10; Rhea 21037; EC:2.3.1.9)
- Acetoacetyl-CoA is converted to HMG-CoA (catalysed by ERG13; Rhea 10189; EC:2.3.3.10)

Genes and proteins (22): ERG10, HMG1, ERG5, ERG6, ERG3, ERG4, ERG2, ERG24, ERG13, ERG12, ERG8, MVD1, ERG1, IDI1, ERG9, Ggps1, ERG7, ERG25, ERG11, ERG27, ERG26, HMG2

Metabolites: Zymosterone (LIPID MAPS LMST01010168), Acetyl-CoA (LIPID MAPS LMFA07050281), 4α-formyl-4β-methyl- 5α-cholesta-8,24-dien-3β-ol (LIPID MAPS LMST01010229), Eburicol (LIPID MAPS LMST01031311), 32-Oxolanosterol (LIPID MAPS LMST01010222), Ergosterol (LIPID MAPS LMST01030093), 4α-formyl-5α- cholesta-8,24-dien-3β-ol (LIPID MAPS LMST01010226), 4α-hydroxymethyl-4β-methyl- 5α-cholesta-8,24-dien-3β-ol (LIPID MAPS LMST01010232), 3-keto-4alpha-methyl-zymosterol (LIPID MAPS LMST01010237), 4α-hydroxymethyl- 5α-cholesta-8,24-dien-3β-ol (LIPID MAPS LMST01010234), ergosta-5,7,22,24(28)-tetraen-3beta-ol (LIPID MAPS LMST01031015), IPP (LIPID MAPS LMPR01010008), 4α-carboxyzymosterol (LIPID MAPS LMST01010522), Acetoacetyl-CoA (LIPID MAPS LMFA07050030), HMG-CoA (LIPID MAPS LMFA07050116), Mevalonic acid (LIPID MAPS LMFA01050352), Mevalonate-5-P (LIPID MAPS LMFA01050415), Mevalonate-5-PP (LIPID MAPS LMFA01050416), Isopentenyl-PP (LIPID MAPS LMPR01010008), Dimethylallyl-PP (LIPID MAPS LMPR01010001), Geranyl-PP (LIPID MAPS LMPR0102010001), Farnesyl-PP (LIPID MAPS LMPR0103010002), Squalene (LIPID MAPS LMPR0106010002), Squalene-2,3-epoxide (LIPID MAPS LMPR0106010010), Lanosterol (LIPID MAPS LMST01010017), 32-hydroxylanosterol (LIPID MAPS LMST01010124), 4,4-dimethylcholesta-8,11,24-trienol (LIPID MAPS LMST01010149), 4,4-dimethylzymosterol (LIPID MAPS LMST01010176), Zymosterol (LIPID MAPS LMST01010066), Fecosterol (LIPID MAPS LMST01030095), Episterol (LIPID MAPS LMST01030115), 5-dehydroepisterol (LIPID MAPS LMST01030135), PreSqualene-PP (LIPID MAPS LMPR0106010003), 4-methyl-4-carboxy zymosterone (LIPID MAPS LMST01010388), 4alpha-methyl zymosterol (LIPID MAPS LMST01010202)

Notes on components:
- Fecosterol: aka 24-dehydrolathosterol
- PreSqualene-PP: Annotated while assuming this compound is actually presqualene-diphosphate
- 4-methyl-4-carboxy zymosterone: C12CC[C@@]3([H])C(C)(COOH)[C@@H](O)CC[C@]3(C)C=1CC[C@]1(C)[C@@]([H])([C@@](C)([H])CC/C=C(\C)/C)CC[C]21H
- 4alpha-methyl zymosterol: C12CC[C@@]3([H])C(C)[C@@H](O)CC[C@]3(C)C=1CC[C@]1(C)[C@@]([H])([C@@](C)([H])CC/C=C(\C)/C)CC[C]21H
References:
- Bhattacharya S et al. (2018) Overexpression or Deletion of Ergosterol Biosynthesis Genes Alters Doubling Time, Response to Stress Agents, and Drug Susceptibility in Saccharomyces cerevisiae. mBio. PMID 30042199
- Ačimovič J et al. (2013) Steroidal triterpenes of cholesterol synthesis. Molecules. PMID 23558541
- Bae SH et al. (1997) Cholesterol biosynthesis from lanosterol: development of a novel assay method and characterization of rat liver microsomal lanosterol delta 24-reductase. Biochem J. PMID 9291139
- Mazein A et al. (2013) A comprehensive machine-readable view of the mammalian cholesterol biosynthesis pathway. Biochem Pharmacol. PMID 23583456